Riboflavin (cpd00220) in ModelSEED biochemistry

formula C17H20N4O6, charge 0, mass 376.0; SMILES Cc1cc2nc3c(=O)[nH]c(=O)nc-3n(C[C@H](O)[C@H](O)[C@H](O)CO)c2cc1C; InChIKey AUNGANRZJHBGPY-SCRDCRAPSA-N

Synonyms: 1-deoxy-1-(7,8-dimethyl-2,4-dioxo-2H-benzo[g]pteridin-3-id-10(4H)-yl)-D-ribitol; 7,8-Dimethyl-10-ribitylisoalloxazine; 7,8-dimethyl-2,4-dioxo-10-[(2S,3S,4R)-2,3,4,5-tetrahydroxypentyl]-2H,3H,4H,10H-benzo[g]pteridin-3-ide; D-Ribf; Lactoflavin; RIBF; Ribf; Vitamin B2

KEGG C00255; MetaCyc RIBOFLAVIN, X-DRIB-PEN-1:4; ChEBI 57986; BiGG ribflv

Formed in:
- 2 6-7-Dimethyl-8--1-D-ribityllumazine => Riboflavin + 4--1-D-Ribitylamino-5-aminouracil (rxn00048, EC 2.5.1.9)
- H2O + FMN => Phosphate + Riboflavin (rxn00391, EC 3.1.3.-, 3.1.3.102)
- Dimethylbenzimidazole => Riboflavin (rxn01272)
- NADP + Reduced riboflavin <=> NADPH + H+ + Riboflavin (rxn03976, EC 1.5.1.30, 1.5.1.41)
- Riboflavin [outside] <=> Riboflavin [inside] (rxn05224)
- H+ [outside] + Riboflavin [outside] <=> H+ [inside] + Riboflavin [inside] (rxn05645)
- Reduced riboflavin + 2 Aerobactin <=> 2 H+ + Riboflavin + 2 Fe+2 + 2 aerobactin minus Fe3 (rxn08147)
- Reduced riboflavin + 2 coprogen <=> 2 H+ + Riboflavin + 2 Fe+2 + 2 coprogen unloaded (no Fe(III)) (rxn08249)
- Reduced riboflavin + 2 Fe(III)hydroxamate <=> 2 H+ + Riboflavin + 2 Fe+2 + 2 Fe(III)hydoxamate, unloaded (rxn08487)
- 4 H+ + Reduced riboflavin + 2 Ferrichrome <=> Riboflavin + 2 Fe+2 + 2 Ferrichrome minus Fe(III) (rxn08497)
- Reduced riboflavin + 2 Fe-enterochlin <=> 2 H+ + Riboflavin + 2 Enterobactin + 2 Fe+2 (rxn08505)
- 4 H+ + Reduced riboflavin + 2 Ferroxamine <=> Riboflavin + 2 Fe+2 + 2 ferroxamine minus Fe(3) (rxn08513)
- Reduced riboflavin + NAD-P-OR-NOP <=> H+ + Riboflavin + NADH-P-OR-NOP (rxn22910, EC 1.5.1.41)
- 2 6-7-Dimethyl-8--1-D-ribityllumazine <=> Riboflavin + 4-(1-D-Ribitylamino)-5-aminouracil (rxn30057, EC 2.5.1.9)
- H2O + 3 O2 + NH3 + Nicotinate ribonucleotide + Dimethylbenzimidazole => Phosphate + 3 Formate + 4 H+ + Riboflavin (rxn35472)
- H2O [inside] + ATP [inside] + Riboflavin [inside] => ADP [inside] + Phosphate [inside] + H+ [inside] + Riboflavin [outside] (rxn55035)
- H2O [inside] + ATP [inside] + Riboflavin [outside] => ADP [inside] + Phosphate [inside] + H+ [inside] + Riboflavin [inside] (rxn59267)
Consumed in:
- ATP + Riboflavin <=> ADP + FMN + H+ (rxn00392, EC 2.7.1.26)
- Glucose-1-phosphate + Riboflavin <=> D-Glucose + FMN (rxn00393, EC 2.7.1.42)
- H2O + Riboflavin <=> H+ + Ribitol + Lumichrome (rxn01271, EC 3.5.99.1)
- NADH + H+ + Riboflavin <=> NAD + Reduced riboflavin (rxn08521, EC 1.5.1.30, 1.5.1.41)
- Riboflavin <=> 5-hydroxybenzimidazole + unknown riboflavin degradation product (rxn10423)
- Riboflavin <=> Dimethylbenzimidazole + Unknown Product (rxn13731)
- CTP + Riboflavin <=> FMN + H+ + CDP (rxn14039, EC 2.7.1.161)
- Glucose-1-phosphate + Riboflavin <=> FMN + beta-D-Glucose (rxn15051, EC 2.7.1.42)
- Glucose-1-phosphate + Riboflavin <=> FMN + alpha-D-Glucose (rxn15052, EC 2.7.1.42)
- Riboflavin <=> Riboflavin_biomass (rxn31147)
- Riboflavin <=> C00255_biomass (rxn31738)
- L-Histidine + Riboflavin + Acceptor <=> 8alpha-(N(3)-histidyl)riboflavin + Donor-H2 (rxn41713)